Candidate Homo sapiens genes, from OCR of the figure and alias matching: CXCR1, SYK, CARD9
Candidate Mus musculus genes, from OCR of the figure and alias matching: Cxcr1, Syk, Card9

Caption: The cascade of innate immune response against intestinal fungi. Several fungal cell wall polysaccharides initiates immune responses, Dectin-1 binds β-glucans, dectin-2 binds α-mannans, and Mincle attaches the glycolipid trehalose-6,6-dimycolate (TDM), trehalose-6,6-dibehenate (TDB), and α-mannose residues. DC-SIGN binds N-linked mannans. Dectin-1, dectin-2, and mincle begin intracellular signaling through the SYK activation. RAF-1 as an SYK-independent activator of NF-κB pathway actuated by DC-SIGN and dectin-1. NF-κB pathway leads to TH1 and TH17 activations and subsequent cytokine production. CX3CR-1 is expressed by intestinal-resident mononuclear phagocytes (MNPs) and participate in fungal recognition
Paper: The role of mycobiota-genotype association in inflammatory bowel diseases: a narrative review. Elaheh Mahmoudi, et al. Gut Pathog. 2021;13:31. PMC8106830, F1
Pathway figure: Cascade of innate immune response against intestinal fungi
